One subsystem of iECUMN_1333, a genome-scale metabolic model of Escherichia coli UMN026: 1 reaction and 1 gene.

1. 3-oxoadipyl-CoA thiolase, EC 2.3.1.16, 2.3.1.174
   CoA + 3-Oxoadipyl-CoA → Acetyl-CoA + Succinyl-CoA  (cytosol)
   Genes: yqeF

Subsystem: Benzoate degradation